# killer cell ig like
Organism: Homo sapiens
Source: HGNC, functional category of intercellular communication
Parent category: receptor

Members (16):
1. KIR2DL1, KIR2DL2, KIR2DL3, KIR2DL4, KIR2DL5A, KIR2DL5B, KIR2DS1, KIR2DS2, KIR2DS3, KIR2DS4, KIR2DS5, KIR3DL1, KIR3DL2, KIR3DL3, KIR3DS1, KIR3DX1